JAK/STAT (signal transducer and activator of transcription) pathway
Energy Metabolism in Cancer: The Roles of STAT3 and STAT5 in the Regulation of Metabolism-Related Genes. Arturo Valle-Mendiola, et al. Cancers (Basel). 2020 Jan;12(1):124. PMC7016889, F5

JAK/STAT (signal transducer and activator of transcription) pathway. This pathway initiates with ligand binding (1), which induces receptor dimerisation, and the associated JAKs phosphorylate the receptors (2). STATs bind to the phosphorylated receptor (3). Subsequently, JAKs phosphorylate STATs (4). STATs separate from the receptor and dimerise (5) and then migrate to the nucleus (6A) or mitochondria (6B). STATs regulate gene expression in the nucleus (7).

Candidate Homo sapiens genes, from OCR of the figure and alias matching: JAK1, JAK2, JAK3, TYK2, STAT1, STAT5A, STAT6, STAT2, STAT3, STAT4, STAT5B
